GRPEL2 (GrpE-like 2, mitochondrial (E. coli))
Signalling relations curated in SPIKE. Organism: Homo sapiens.

- Upstream: MYC activates (+) GRPEL2 by transcription regulation. MYC putative target genes [Zeller 2006, PMID 17093053]